10-cis-heptadecenoyl-CoA degradation (yeast) (MetaCyc pathway; reactions matched in BKMS-react)

- DELTA3-DELTA2-enoyl-CoA isomerase (EC 5.3.3.8) [Homo sapiens ECHS1, EHHADH, ECI1, ECI2; Mus musculus Echs1, Ehhadh, Eci1, Eci2, Eci3; Saccharomyces cerevisiae S288C ECI1; Escherichia coli K-12 fadB; Arabidopsis thaliana AIM1, ECI1, ECI2, ECI3, MFP2]: (3E)-undecenoyl CoA = (2E)-undecenoyl CoA
   note: natural substrates
   ids: MetaCyc RXN-14777; BRENDA BS399161
- no enzyme assigned: 10-cis-heptadecenoyl-CoA + coenzyme A + NAD+ + H2O + dioxygen = 6-cis-tridecenoyl-CoA + acetyl-CoA + NADH + hydrogen peroxide + H+
   note: natural substrates
   ids: MetaCyc RXN-14770
- acyl-CoA oxidase (EC 1.3.3.6) [Homo sapiens ACOX1, ACOX2, ACOX3; Mus musculus Acox1, Acox2, Acox3; Saccharomyces cerevisiae S288C POX1; Arabidopsis thaliana ACX1.2, ACX3.2, ACX1, ACX2, ACX3, ACX4, At3g06690]: 6-cis-tridecenoyl-CoA + dioxygen = 2-trans,6-cis-tridecadienoyl-CoA + hydrogen peroxide
   note: natural substrates
   ids: MetaCyc RXN-14771
- acyl-CoA oxidase (EC 1.3.3.6) [Homo sapiens ACOX1, ACOX2, ACOX3; Mus musculus Acox1, Acox2, Acox3; Saccharomyces cerevisiae S288C POX1; Arabidopsis thaliana ACX1.2, ACX3.2, ACX1, ACX2, ACX3, ACX4, At3g06690]: 4-cis-undecenoyl-CoA + dioxygen = (2E,4Z)-undeca-2,4-dienoyl-CoA + hydrogen peroxide
   note: natural substrates
   ids: MetaCyc RXN-14775
- no enzyme assigned: (3R)-hydroxy-undecanoyl-CoA + coenzyme A + NAD+ + H2O + dioxygen = (3R)-hydroxynonanoyl-CoA + acetyl-CoA + NADH + hydrogen peroxide + H+
   note: natural substrates
   ids: MetaCyc RXN-14779
- no enzyme assigned: (3R)-hydroxynonanoyl-CoA + coenzyme A + NAD+ + H2O + dioxygen = 3-hydroxy-heptanoyl-CoA + acetyl-CoA + NADH + hydrogen peroxide + H+
   note: natural substrates
   ids: MetaCyc RXN-14780
- no enzyme assigned: 3-hydroxy-heptanoyl-CoA + coenzyme A + NAD+ + H2O + dioxygen = 3-hydroxypentanoyl-CoA + acetyl-CoA + NADH + hydrogen peroxide + H+
   note: natural substrates
   ids: MetaCyc RXN-14781
- enoyl-CoA hydratase 2 (EC 4.2.1.119) [Homo sapiens HSD17B4; Mus musculus Hsd17b4; Saccharomyces cerevisiae S288C FOX2; Arabidopsis thaliana ECH2]: (3R)-hydroxy, 6-cis-tridecenoyl-CoA = 2-trans,6-cis-tridecadienoyl-CoA + H2O
   note: natural substrates
   ids: MetaCyc RXN-14772
-  (EC 1.1.1.M19): (3R)-hydroxy, 6-cis-tridecenoyl-CoA + NAD+ = 6-cis, 3-oxo-tridecenoyl-CoA + NADH + H+
   note: natural substrates
   ids: MetaCyc RXN-14773
- acetyl-CoA C-acyltransferase (EC 2.3.1.16) [Homo sapiens HADHB, SCP2, ACAA1, ACAA2; Mus musculus Hadhb, Scp2, Acaa1a, Acaa1b, Acaa2; Saccharomyces cerevisiae S288C POT1; Escherichia coli K-12 fadA, fadI; Arabidopsis thaliana KAT1, PED1, KAT5; Bacillus subtilis subsp. subtilis str. 168 fadA]: 4-cis-undecenoyl-CoA + acetyl-CoA = 6-cis, 3-oxo-tridecenoyl-CoA + coenzyme A
   note: natural substrates
   ids: MetaCyc RXN-14774
- 2,4-dienoyl-CoA reductase [(3E)-enoyl-CoA-producing] (EC 1.3.1.124) [Homo sapiens DECR2, DECR1; Mus musculus Decr2, Decr1; Saccharomyces cerevisiae S288C SPS19; Arabidopsis thaliana At3g12800]: (3E)-undec-3-enoyl-CoA + NADP+ = (2E,4Z)-undeca-2,4-dienoyl-CoA + NADPH + H+
   note: natural substrates
   ids: MetaCyc RXN-14776
- enoyl-CoA hydratase 2 (EC 4.2.1.119) [Homo sapiens HSD17B4; Mus musculus Hsd17b4; Saccharomyces cerevisiae S288C FOX2; Arabidopsis thaliana ECH2]: (3R)-hydroxy-undecanoyl-CoA = (2E)-undec-2-enoyl-CoA + H2O
   note: natural substrates
   ids: MetaCyc RXN-14778
Gene names in square brackets are Swiss-Prot proteins with that EC number.